Enzyme: maleylpyruvate isomerase
EC 5.2.1.4
Class: Isomerases > cis-trans-Isomerases > cis-trans Isomerases (only sub-subclass identified to date)
Systematic name: 3-maleylpyruvate cis-trans-isomerase

## Reaction
3-maleylpyruvate = 3-fumarylpyruvate

## Reactions in KEGG
Maleylpyruvate <=> 3-Fumarylpyruvate (R03868)

## Substrates
3-maleylpyruvate

## Products
3-fumarylpyruvate

## Pathways
Tyrosine metabolism (map00350)
Metabolic pathways (map01100)
Microbial metabolism in diverse environments (map01120)

## Orthologs
maleylpyruvate isomerase (nagL, K01801)
maleylpyruvate isomerase (K16163)

## History
EC 5.2.1.4 created 1965

## References
LACK L. Enzymic cis-trans isomerization of maleylpyruvic acid. J Biol Chem 236:2835-40 (1961) PMID:14461395
